Epinastine H1-Antihistamine Action
Source: PathBank, through Pathway Commons. Organism: Homo sapiens.
Genes (8): GNAQ, GNB1, GNG2, HRH1, ITPR1, NFKB1, PLCB1, PRKCB
Small molecules (5): 1,2-diacyl-sn-glycerol; 1-phosphatidyl-1D-myo-inositol 4,5-bisphosphate; 1D-myo-inositol 1,4,5-trisphosphate; calcium(2+); histamine
Pathway Commons derived these pairs by rule from the database's reactions. Any PMIDs belong to those reactions, and may not test the pair.

Network:
histamine affects HRH1 [PMID 2419744, 11238657, 12147327, 16354729, 18360087, 23333628].
1-phosphatidyl-1D-myo-inositol 4,5-bisphosphate is consumed under control of PLCB1 [PMID 11672421, 11752597, 15219998, 15343367, 17376402].
1-phosphatidyl-1D-myo-inositol 4,5-bisphosphate is used to produce 1D-myo-inositol 1,4,5-trisphosphate [PMID 7486687, 10579907, 11399424, 11672421, 11752597, 13678960 and 5 more]; 1,2-diacyl-sn-glycerol.
PLCB1 controls production of 1D-myo-inositol 1,4,5-trisphosphate [PMID 1319997, 1328213, 1708307, 2558572, 3144974, 7683662 and 35 more]; 1,2-diacyl-sn-glycerol [PMID 1333955, 1374290, 1376928, 1599430, 1644792, 1705565 and 20 more].
ITPR1 controls transport of the chemical calcium(2+) [PMID 1693919, 11413485, 12471263, 15545263, 16920709, 17429043 and 5 more].
Found in complexes with one another: GNAQ, GNB1, GNG2, HRH1 [PMID 7972043, 9238069, 10518015, 15004227, 15782186, 16099817 and 3 more].
GNAQ interacts with PLCB1 [PMID 11753430, 12193606, 16754659].
NFKB1 interacts with PRKCB.